conserved hypothetical protein (PA4132)

Organism: Pseudomonas aeruginosa PAO1
Location: Cytoplasmic
General function: regulation of transcription, DNA-templated, biosynthetic process
Specific function: sequence-specific DNA binding transcription factor activity, catalytic activity, pyridoxal phosphate binding